A compound

[Properties]
* Formula: C15H28N2O11S
* Exact mass: 444.1414
* Mol weight: 444.4546

[Reactions]
* 1-O-(2-Amino-2-deoxy-alpha-D-glucopyranosyl)-1D-myo-inositol + L-Cysteine + ATP <=> this compound + AMP + Diphosphate (R09591, EC 6.3.1.13)
* this compound + Acetyl-CoA <=> Mycothiol + CoA (R09622, EC 2.3.1.189)

This compound is 1-O-[2-(L-Cysteinamido)-2-deoxy-alpha-D-glucopyranosyl]-1D-myo-inositol.
KEGG compound C19703
Also called: Desacetylmycothiol

[Cross-references]
* PubChem: 135626171
* ChEBI: 52285
* PDB-CCD: MA8[PDBj]
